SFC1 (SGD:S000003856)
Organism: Saccharomyces cerevisiae S288C
Type: Gene Ontology causal activity model

Annotated activities:
- SFC1 acts in fumarate transport [direct assay: PMID 9395087]
- SFC1 acts in succinate transport [direct assay: PMID 9395087]
- SFC1 has succinate:fumarate antiporter activity [direct assay: PMID 9395087]
Other statements:
- SFC1 (located in mitochondrion) [high throughput direct assay: PMID 24769239]